Organism: Homo sapiens
Modification: cleavage

Substrates and sites (the sources may list a subunit or partner of the modifying enzyme):
- PSEN1: Asp333 [HPRD, SIGNOR; PMID 10069390]; Asp345 [SIGNOR; PMID 10069390]

Enzyme: SCAF11
Protein name: Protein SCAF11